Reaction: alpha-D-galactose 1-phosphate + H(+) + ADP = alpha-D-galactose + ATP
Mass and charge balanced.
Compounds:
- alpha-D-galactose 1-phosphate (MNXM1364213; chebi:58336), C6H11O9P, charge -2, SMILES O=P([O-])([O-])O[C@H]1O[C@H](CO)[C@H](O)[C@H](O)[C@H]1O
- H(+) (MNXM1; mnx:PROTON), H, charge 1, SMILES [H+]
- ADP (MNXM40333; chebi:456216), C10H12N5O10P2, charge -3, SMILES NC1=NC=NC2=C1N=CN2[C@@H]1O[C@H](COP(=O)([O-])OP(=O)([O-])[O-])[C@@H](O)[C@H]1O
- alpha-D-galactose (MNXM1364486; chebi:28061), C6H12O6, charge 0, SMILES OC[C@H]1O[C@H](O)[C@H](O)[C@@H](O)[C@H]1O
- ATP (MNXM3; chebi:30616), C10H12N5O13P3, charge -4, SMILES NC1=NC=NC2=C1N=CN2[C@@H]1O[C@H](COP(=O)([O-])OP(=O)([O-])OP(=O)([O-])[O-])[C@@H](O)[C@H]1O

The same reaction in each source database:
- KEGG: ATP + alpha-D-Galactose <=> ADP + alpha-D-Galactose 1-phosphate
- MetaCyc: alpha-D-galactopyranose + ATP <=> H+ + alpha-D-galactose 1-phosphate + ADP
- Rhea: alpha-D-galactose + ATP = alpha-D-galactose 1-phosphate + ADP + H(+)
- ModelSEED: ATP + alpha-D-Galactose = ADP + H+ + D-Galactose 1-phosphate
- VMH: ATP + D-Galactose => h + ADP + D-galactopyranose 1-phosphate

Names: ATP:alpha-D-galactose 1-phosphotransferase; ATP:D-galactose 1-phosphotransferase; ATP:D-galactose-1-phosphotransferase; R01092; galactokinase; galactokinase (phosphorylating)
EC numbers: 2.7.1.6 (galactokinase)
Source identifiers: KEGG R01092, MetaCyc GALACTOKIN-RXN, Rhea 13553, ModelSEED rxn15121, VMH GALK
MetaNetX MNXR198785
